MNXR186517: reaction in the MetaNetX namespace

Reaction: Peptides-holder + a complement C5 alpha chain = Complement-C5-precursor + H2O
Not balanced or not checked.
Compounds:
- Peptides-holder (MNXM1091371; seedM:cpd36163), C2H3NO2*2, charge 0, SMILES [*][NH2+][C@@H]([*])C(=O)[O-]
- a complement C5 alpha chain (MNXM11152; metacycM:Complement-5-alpha)
- Complement-C5-precursor (MNXM1101057; seedM:cpd36645)
- H2O (WATER; mnx:WATER), H2O, charge 0, SMILES [H]O[H]

The same reaction in each source database:
- ModelSEED rxn45813: H2O + Complement-C5-precursor = Complement-5-alpha + Peptides-holder
